ATF6B: pathway-derived functional interactions
Reactome functional interaction network. Organism: Homo sapiens.

ATF6B is acted on by [catalysis] MBTPS1, MBTPS2.
ATF6B is acted on by [expression control] GATA2, TAL1.
ATF6B is functionally linked, without direction, to [same complex] HSPA5.